Pea15b-ps (MGI:MGI:3525016)
GO-CAM causal activity model. Organism: Mus musculus.

Annotated activities:
- Pea15b-ps has mitogen-activated protein kinase binding; input Mapk1 [PMID 15537391]
- Pea15b-ps has mitogen-activated protein kinase binding; input Mapk3 [PMID 15537391]
- Pea15b-ps acts causally upstream of or within negative regulation of MAPK cascade [PMID 15537391]
Other statements:
- Pea15b-ps (located in Golgi apparatus) [PMID 15537391]
- Pea15b-ps (located in nucleus) [PMID 15537391]